Methylglyoxal is an electrophile, which at high concentrations can cause cell death. Methylglyoxal reacts rapidly with both proteins and nucleic acids and thus is both toxic and mutagenic. It is a natural metabolite that is related to intermediates in the glycolytic sequence, e.g. dihydroxyacetone phosphate, and its detoxification leads to the production of D-lactate.
The main source of methylglyoxal is the nonenzymatic fragmentation of triose phosphates, but it also is formed during threonine catabolism and acetone oxidation. In some prokaryotes, dihydroxyacetone phosphate is enzymatically converted to methylglyoxal and inorganic phosphate by methylglyoxal synthase (EC 4.2.3.3) in response to phosphate starvation.

The production of methylglyoxal by cells is a paradox that can be resolved by assigning an important role in adaptation to conditions of nutrient imbalance. Analysis of a methylglyoxal synthase-deficient mutant provides evidence that methylglyoxal production is required to allow growth under certain environmental conditions. The production of methylglyoxal may represent a high-risk strategy that facilitates adaptation, but which on failure leads to cell death.
Prevention of methylglyoxal accumulation can be controlled at the level of detoxification. Several methylglyoxal detoxification pathways have been identified.

In enteric bacteria, three detoxification routes have been identified:
(1) the glutathione-dependent glyoxalase I-II system,
(2) glutathione-independent glyoxalase III, and
(3) methylglyoxal reductases and dehydrogenases.

The major detoxification system in Escherichia coli, the glutathione-dependent glyoxalase I-II system, is conserved from bacteria to man, and this implies universal exposure to this compound at some stage of all life cycles.

*******FUNCTIONAL VARIANTS:********

1.0 - Methylglyoxal formation(mgs) + Main (Glyoxalase I-II) detoxification pathway are present;
2.0 Methylglyoxal formation(mgs) + Alternate detoxification routes;
3.0 - Methylglyoxal formation(mgs) + Main and alternate detoxification routes;
4.0 - Just Main (Glyoxalase I-II) detoxification pathway (No mgs gene -non-enzymatic formation of methylglyoxal);
5.0 - Just Alternate detoxification routes ( No mgs gene);
6.0 - No formation, but both - Main and alternate- detoxification routes are present;
9.0 - Just Methylglyoxal formation(mgs gene), no detoxification routes found.

Literature:
Bacterial production of methylglyoxal: a survival strategy or death by misadventure? Booth IR Biochemical Society transactions 2003 Dec, PMID 14641075
Methylglyoxal in living organisms: chemistry, biochemistry, toxicology and biological implications. Kalapos MP Toxicology letters 1999 Nov 22, PMID 10597025
Methylglyoxal production in bacteria: suicide or survival? Ferguson GP Archives of microbiology 1998 Oct, PMID 9732434

These are the curators' notes on the SEED subsystem Methylglyoxal Metabolism.